Target: CHRM4
Organism: Homo sapiens
Identifier: P08173
Protein name: Muscarinic acetylcholine receptor M4

Regulation collected from pathway and interaction resources:
- CHAT+SLC10A4 complex acts on CHRM4 [CellChatDB, CellPhoneDB; PMID 25176177, 33674322]
- CHAT+SLC18A3 complex acts on CHRM4 [CellChatDB, CellPhoneDB; PMID 25176177, 33674322]
- CHAT+SLC5A7 complex acts on CHRM4 [CellChatDB, CellPhoneDB; PMID 25176177, 33674322]
- Signalling regulators without a cited paper, each activates CHRM4: CHAT [HPMR, Wang]; FGFR3 [Cui2007, Wang]
- Signalling regulators without a cited paper, each acts on CHRM4: CHAT [CellPhoneDB]
- REST (RE1-silencing transcription factor) represses transcription of CHRM4 [ENCODE-proximal, ExTRI, NTNU.Curated, ReMap, DoRothEA confidence D; PMID 9038202]
- 187 acts on CHRM4 [Guide2Pharma; PMID 12235229, 7651370, 9224827]
- Binding partners, no direction known: GPRASP1 [HPRD, InnateDB; PMID 15452121]

Intercellular roles and location: cell surface, extracellular, intracellular, plasma membrane, plasma membrane transmembrane, receptor, transmembrane